Organism: Homo sapiens
Source: ICELLNET, subfamily

Members (8):
APELA, APLN, APLNR, AVP, AVPR1A, AVPR1B, AVPR2, OXT

Category: GPCR